L-proline biosynthesis III (from L-ornithine)

Source: MetaCyc pathway diagram

Processes:
1. 2-oxoglutarate + L-ornithine <=> glu + L-glutamate-5-semialdehyde
   catalysed by: AruC (inhibited by N-acetyl-L-ornithine, cadaverine, L-2,4-diaminobutanoate, N2-acetyl-L-Lysine, putrescine); ornithine δ-transaminase (inhibited by val); ornithine aminotransferase; ornithine δ-aminotransferase (needs or is activated by PLP) (inhibited by val); ornithine δ-aminotransferase; RocD; ornithine-δ-aminotransferase [mitochondrion]
2. L-glutamate-5-semialdehyde => H2O + (S)-1-pyrroline-5-carboxylate + H+
3. 2 H+ + NAD(P)H + (S)-1-pyrroline-5-carboxylate => NAD(P)+ + pro
   catalysed by: pyrroline-5-carboxylate reductase
4. L-glutamate-5-semialdehyde + phosphate + NADP+ => H+ + NADPH + γ-L-glutamyl 5-phosphate
   catalysed by: GK [mitochondrion]; ProA (inhibited by Cu2+, 3-(phosphonoacetylamido)-L-alanine, Ni2+, p-chloromercuribenzoate); glutamate-5-semialdehyde dehydrogenase / glutamate 5-kinase (inhibited by pro, ADP); δ1-pyrroline-5-carboxylate synthetase
5. ATP + glu => γ-L-glutamyl 5-phosphate + ADP
   catalysed by: glutamate-5-semialdehyde dehydrogenase / glutamate 5-kinase (inhibited by ADP, pro); ProB (needs or is activated by Mg2+) (inhibited by pro, ADP); δ1-pyrroline-5-carboxylate synthetase; GK [mitochondrion]

Identifier: PWY-3341
